Organism: Methylorubrum extorquens (strain CM4 / NCIMB 13688) (Methylobacterium extorquens)

Sub-pathway: D-glyceraldehyde 3-phosphate and acetaldehyde from 2-deoxy-alpha-D-ribose 1-phosphate
Step 1 of 2: Phosphopentomutase, gene deoB (Mchl_2210), UniProt B7KXI3, EC 5.4.2.7
  2-deoxy-alpha-D-ribose 1-phosphate = 2-deoxy-D-ribose 5-phosphate [RHEA:27658]
  alpha-D-ribose 1-phosphate = D-ribose 5-phosphate [RHEA:18793]
  Cofactors: Mn(2+)
  Location: Cytoplasm
  Function: Isomerase that catalyzes the conversion of deoxy-ribose 1-phosphate (dRib-1-P) and ribose 1-phosphate (Rib-1-P) to deoxy-ribose 5-phosphate (dRib-5-P) and ribose 5-phosphate (Rib-5-P), respectively.
  Evidence for the pathway: by sequence model

Pathway: 2-deoxy-D-ribose 1-phosphate degradation (carbohydrate degradation) in Methylorubrum extorquens (strain CM4 / NCIMB 13688) (Methylobacterium extorquens).
